# Suvorexant (JAN/USAN)
KEGG drug D10082
Also called: MK-4305; Belsomra (TN)

[Properties]
Formula: C23H23ClN6O2
Exact mass: 450.1571
Mol weight: 450.92

[Efficacy]
Hypnotic, Orexin receptor antagonist

[Diseases]
Insomnia

[Targets]
HCRTR

[Pathways of the targets]
Neuroactive ligand-receptor interaction (hsa04080)

[Metabolism]
Enzyme: CYP3A; CYP2C19

[Interactions]
Transporter inhibition: ABCB1

[Class]
Neuropsychiatric agent
DG03225  Orexin receptor antagonist
DG03202  Hypnotic
Metabolizing enzyme substrate
DG01639  CYP2C19 substrate
DG01633  CYP3A/CYP3A4 substrate
Transporter inhibitor
DG01622  ABCB1 inhibitor

[Classification]
Anatomical Therapeutic Chemical (ATC) classification > N NERVOUS SYSTEM > N05 PSYCHOLEPTICS > N05C HYPNOTICS AND SEDATIVES > N05CJ Orexin receptor antagonists > N05CJ01 Suvorexant
USP drug classification > Sleep Disorder Agents > Sleep Promoting Agents > Orexin Receptor Antagonists > Suvorexant
Therapeutic category of drugs in Japan > 1  Agents affecting nervous system and sensory organs > 11  Agents affecting central nervous system > 119  Miscellaneous > 1190  Miscellaneous
Drug groups > Neuropsychiatric agent > DG03225  Orexin receptor antagonist
Drug groups > Neuropsychiatric agent > DG03202  Hypnotic
Drug groups > Metabolizing enzyme substrate > DG01639  CYP2C19 substrate
Drug groups > Metabolizing enzyme substrate > DG01633  CYP3A/CYP3A4 substrate
Drug groups > Transporter inhibitor > DG01622  ABCB1 inhibitor
Drug classes > Neuropsychiatric agent > DG03202  Hypnotic
Target-based classification of drugs > G Protein-coupled receptors > Rhodopsin family > Orexin > HCRTR
New drug approvals in the USA [br08319.html] > New molecular entities and new therapeutic biological products
New drug approvals in Japan [br08318.html] > Drugs with new active ingredients
New drug approvals in the USA, Europe and Japan [br08328.html] > Approval dates by FDA, EMA and PMDA
Drug metabolizing enzymes and transporters [br08309.html] > Drug metabolizing enzymes
Drug metabolizing enzymes and transporters [br08309.html] > Drug transporters

[Comment]
Therapeutic category: 1190
ATC code: N05CJ01
Product: D10082<JP/US>

[Cross-references]
CAS: 1030377-33-3
PubChem: 163312227
PDB-CCD: SUV[PDBj]
